UMP biosynthesis via salvage pathway in Delftia acidovorans (strain DSM 14801 / SPH-1)

Class: Pyrimidine metabolism

Sub-pathway: UMP from uracil
Step 1 of 1: Uracil phosphoribosyltransferase, gene upp (Daci_3518), UniProt A9BWD4, EC 2.4.2.9
  UMP + diphosphate = 5-phospho-alpha-D-ribose 1-diphosphate + uracil [RHEA:13017]
  Cofactors: Mg(2+)
  Regulation: Allosterically activated by GTP.
  Evidence for the pathway: by sequence model
